OptFlux repository model AraGEM: Glycerate transport
Organism: Arabidopsis thaliana
2 reactions.

1. TCX13
   D-Glycerate_x [peroxisome] <-> D-Glycerate_c [cytosol]

2. TCP24
   D-Glycerate_c [cytosol] <-> D-Glycerate_p [plastid]